EC 1.1.1.38, malate dehydrogenase (oxaloacetate-decarboxylating) (SABIO-RK enzyme)
Other names: (S)-malate:NAD+ oxidoreductase (oxaloacetate-decarboxylating); 'malic' enzyme; pyruvic-malic carboxylase; NAD+-specific malic enzyme; NAD+-malic enzyme; NAD+-linked malic enzyme
Class: Oxidoreductases > Acting on the CH-OH group of donors > With NAD(+) or NADP(+) as acceptor

Reactions measured:
- NAD+ + L-Malate <-> Pyruvate + NADH + H+ + CO2
- NADP+ + L-Malate <-> Pyruvate + H+ + NADPH + CO2